AT1G58936, Inositol-pentakisphosphate 2-kinase-like protein (Arabidopsis thaliana)
============================================================

Lipid-related gene in the LIPID MAPS Proteome Database (LMP010510). Gene ID 842228. UniProt Q93WB3.

Synonyms: T4M14.4; T4M14_4
GO function: ATP binding (IEA); inositol pentakisphosphate 2-kinase activity (IEA)
Domains: Inositol-pentakisphosphate 2-kinase